Gastrin_CCK2R_240212
Source: PANTHER, through Pathway Commons. Organism: Homo sapiens.
The pairs below are inferred automatically from reactions and complexes. Any citations are for those, not for the pair itself.

Relations between its molecules:
3',5'-cyclic GMP affects CD38.
1D-myo-inositol 1,4,5-trisphosphate affects ITPR1 [PMID 13678960, 15343367, 33408296].
cytochrome c affects CASP3.
calcium(2+) affects CALM1, CAMK4, NFATC2, PTK2B, RYR1, RYR2, RYR3; PPP3CA [PMID 8524402, 8631904, 9660947, 11015619, 11123943, 14681455 and 9 more].
cyclic ADP-beta-D-ribose affects RYR1, RYR2, RYR3.
nicotinic acid-adenine dinucleotide phosphate affects TPCN1, TPCN2.
AKT1 changes the state of BAD [PMID 9346240, 9381178, 9580112, 9636168, 9651683, 10082559 and 121 more]; BCL2L1 [PMID 9346240, 9381178, 9580112, 10082559, 10201527, 19121340]; BCL2; FOXO1 [PMID 10102273, 10358075, 10358076, 11030146, 11237865, 11311120 and 96 more]; FOXO3 [PMID 10102273, 10358075, 10910908, 10995739, 11154281, 11875118 and 90 more]; RAF1 [PMID 8321321, 8349614, 8637718, 9091312, 9933647, 10576742 and 62 more].
AP2M1 changes the state of ARRB2, CCKBR, GAST.
ARAF changes the state of MAP2K1 [PMID 7565670, 7565795, 7731720, 7731726, 7929275, 7935411 and 144 more].
ARHGAP4 changes the state of RHOA [PMID 7479768, 7673236, 8021274, 8537347, 8649427, 9305890 and 71 more].
BAD changes the state of CASP3 [PMID 9765224, 14673001, 15470142, 15936998, 16440330, 16890224 and 1 more].
BAX changes the state of CASP3 [PMID 11723234, 12203115, 21983885, 22278385, 36460225].
BCL2 changes the state of CASP3 [PMID 8840993, 11723234, 12170773, 15449323, 15516989, 15538973 and 17 more].
BCL2L1 changes the state of CASP3 [PMID 8840993, 19366808, 19716835, 20104024].
CALM1 changes the state of CAMK4 [PMID 8702940]; NFATC2 [PMID 1377362, 1715516, 7543780, 8631904, 8799126, 10860980 and 5 more].
CCKBR changes the state of CDC42, MAP2K5, RAC1.
CD38 changes the state of RYR1, RYR2, RYR3, TPCN1, TPCN2.
CDC42 changes the state of PAK1 [PMID 8107774, 10559936, 10793146, 10975528, 11278486, 11804587 and 11 more].
Each of CNKSR1, YWHAB changes the state of RAF1.
Each of CPE, TPST1 changes the state of CCK.
CREB1 changes the state of CREM.
CSNK1A1 changes the state of CTNNB1 [PMID 9065402, 9312064, 9482734, 10023673, 10421629, 10488109 and 56 more].
Each of CSNK1D, CSNK1E changes the state of PRKD2 [PMID 17962809].
DNM1 changes the state of ARRB2 [PMID 8702597, 9726994, 10085139, 10196223, 10347185, 10623425 and 8 more]; CCKBR, GAST.
GSK3B changes the state of CTNNB1 [PMID 8666229, 9065402, 9233789, 9312064, 9482734, 9990852 and 126 more].
GUCY2D changes the state of CD38; PRKG1 [PMID 1356371, 7777544, 7983048, 9119368, 9571173, 10037746 and 7 more].
ITPR1 changes the state of CALM1 [PMID 1693919, 6122609, 7407067, 7525588, 7526403, 7678445 and 23 more]; PTK2B, RYR2, RYR3; RYR1 [PMID 15381065, 15628869, 17241155].
JAK2 changes the state of PIK3CB [PMID 7637810, 8086421, 8090789, 8382774, 9637919, 9722546 and 5 more]; PIK3R1 [PMID 1375946, 1381348, 1718989, 7499247, 7499365, 7508938 and 59 more]; STAT3 [PMID 7510216, 7512451, 7521688, 7574495, 7722452, 8140422 and 466 more].
MAP2K1 changes the state of MAPK1 [PMID 1330321, 1381507, 3287375, 7559390, 7651428, 7898932 and 983 more]; MAPK3 [PMID 1330321, 1381507, 1835084, 3287375, 7535768, 7559390 and 1109 more].
MAP2K2 changes the state of MAPK1 [PMID 1330321, 1381507, 3287375, 7559390, 7651428, 7898932 and 154 more]; MAPK3 [PMID 1330321, 1381507, 1835084, 3287375, 7535768, 7559390 and 1099 more].
MAP2K4 changes the state of MAPK10 [PMID 8878481, 9162092, 9362518, 10318845, 10748139, 11062067 and 69 more]; MAPK8 [PMID 7600581, 7600582, 7652575, 7839144, 7992057, 8137421 and 302 more]; MAPK9 [PMID 7600581, 7600582, 7992057, 8878481, 9162092, 9305638 and 123 more].
MAP2K5 changes the state of MAPK7 [PMID 7646528, 9790194, 11073940, 11544482, 11739740, 12011113 and 36 more].
MAP2K6 changes the state of MAPK14 [PMID 7535770, 7592586, 7693711, 7839144, 7914033, 7997261 and 403 more].
MAPK1 changes the state of ELK1 [PMID 7588619, 7889942, 8007980, 8262053, 8386592, 8477450 and 45 more]; ELK4 [PMID 15082862, 15207816]; FOS [PMID 7588633, 7816602, 10617617, 11739397, 12134156, 12972619 and 13 more]; SP3 [PMID 17685427, 18669648, 19690332, 20068231, 20363803, 21406692 and 14 more].
MAPK10 changes the state of JUN [PMID 7600582, 7992057, 9184210, 9305638, 9315636, 9407028 and 28 more].
MAPK14 changes the state of MEF2D [PMID 9069290, 9858528, 9988769, 10330143, 10805738, 16964243 and 45 more].
MAPK3 changes the state of ELK1 [PMID 7588619, 7889942, 8007980, 8262053, 8386592, 8477450 and 45 more]; ELK4 [PMID 9130707, 15082862, 15207816, 26028036]; FOS [PMID 7588633, 7816602, 10617617, 11739397, 12134156, 12972619 and 14 more]; SP3 [PMID 17685427, 18669648, 19690332, 20068231, 20363803, 21406692 and 14 more].
MAPK7 changes the state of MEF2D.
MAPK8 changes the state of JUN [PMID 1496019, 1922387, 7600582, 7652575, 7737130, 7744008 and 198 more].
MAPK9 changes the state of JUN [PMID 1496019, 1922387, 7486667, 7600582, 7737130, 7744008 and 178 more].
NOS1 changes the state of GUCY2D.
PAK1 changes the state of BAX, BCL2L1, CDH1; BCL2 [PMID 12855698, 17136320]; CTNNB1 [PMID 15662029, 16199882, 16476742, 17060906, 17287208, 17494752 and 92 more]; RAF1 [PMID 9234708, 9823899, 9933647, 10712905, 10801448, 10998357 and 75 more].
PDPK1 changes the state of AKT1 [PMID 7637810, 8524413, 8617294, 8978681, 9065430, 9094314 and 1405 more]; RPS6KA1 [PMID 10480933, 15647351, 17192257, 17494752, 18669648, 19276368 and 25 more]; RPS6KA3 [PMID 10480933, 10856237].
PLA2G4A changes the state of RYR1, RYR2, RYR3.
PLCG1 changes the state of ITPR1 [PMID 1333955, 1644792, 2550068, 2841328, 7612269, 7890667 and 18 more].
PPP3CA changes the state of NFATC2 [PMID 8631904, 8799126, 10860980, 11030334, 12975316, 17502104].
Each of PRKACA, PRKACB, PRKACG changes the state of ITPR1 [PMID 8830891, 9488697, 10318832, 12410638, 12475787, 15569269 and 1 more].
PRKCA changes the state of NFKBIA [PMID 7739562, 7878466, 9150141, 9660950, 10521409, 15218148 and 1 more]; SRC [PMID 12719447].
PRKCQ changes the state of ARAF [PMID 8321321, 10341237, 10707049]; PTK2B [PMID 1883394, 8125934, 9846481, 10677043, 11287959, 11972023 and 13 more]; SRC [PMID 12719447].
PRKD1 changes the state of NFKBIA.
PTK2 changes the state of BCAR1 [PMID 8621540, 11604500, 12585966, 12601080, 12640026, 15247284 and 30 more]; CRK, PIK3CB; PIK3R1 [PMID 7983066, 8824286, 8903320, 8939916, 9234699, 10212207 and 12 more]; PXN [PMID 7493940, 7510708, 7527052, 7561682, 7615549, 7963537 and 100 more].
RAC1 changes the state of PAK1 [PMID 8107774, 9764820, 10075701, 10559936, 10791986, 10793146 and 23 more].
RAF1 changes the state of MAP2K1 [PMID 1330321, 7565670, 7565795, 7706312, 7731720, 7731726 and 200 more]; MAP2K2 [PMID 7565670, 7565795, 7706312, 7731720, 7760801, 7760835 and 78 more].
RGS2 changes the state of ARRB2, CCKBR, GAST, RAC1.
RHOA changes the state of NFKBIA; ROCK1 [PMID 8641286, 9482732, 10364236, 10769020, 11336673, 11779461 and 14 more].
RPS6KA1 changes the state of CREB1 [PMID 1545823, 2052361, 2573431, 7551568, 7608156, 7798217 and 143 more].
RPS6KA3 changes the state of CREB1 [PMID 1545823, 2052361, 2573431, 7551568, 7608156, 7798217 and 138 more]; SRF [PMID 8413226, 10716983].
RPS6KB1 changes the state of RPS6 [PMID 9528986, 10092671, 10373522, 10748124, 10912999, 11513750 and 250 more].
Each of RYR1, RYR2, RYR3 changes the state of PTK2B.
SRC changes the state of BCAR1 [PMID 8621540, 10446041, 10753828, 11257116, 11369622, 11604500 and 36 more]; CRK [PMID 15504743, 16170364]; PIK3CB [PMID 12668516, 16033886, 20153221]; PIK3R1 [PMID 12668516, 14699157, 15556934, 16033886, 16170364, 20153221]; PLCG1 [PMID 1374684, 1381348, 1656221, 2466336, 2833705, 7517665 and 149 more]; PXN [PMID 7615549, 10753828, 11369622, 11695992, 11784715, 12590707 and 28 more]; RAF1 [PMID 7542586, 7692235, 8876196, 9020159, 9234708, 9689060 and 65 more]; SHC1 [PMID 1374684, 1381348, 2466336, 2833705, 7543144, 7568118 and 225 more].
Each of TPCN1, TPCN2 changes the state of PTK2B, RYR1, RYR2, RYR3.
TRAF6 changes the state of NR2C2.
AKT1 controls phosphorylation of AKT1S1 [PMID 11352916, 12524439, 12820960, 12869586, 14973226, 17130464 and 87 more]; BAD [PMID 9346240, 9381178, 9580112, 9636168, 9651683, 10082559 and 118 more]; FOXO1 [PMID 10102273, 10358075, 10358076, 11030146, 11237865, 11311120 and 94 more]; FOXO3 [PMID 10102273, 10358075, 10910908, 10995739, 11154281, 11875118 and 88 more].
ARAF controls phosphorylation of MAP2K1 [PMID 7731726, 8131746, 8621729, 10206983, 10341237, 11042690 and 109 more].
ARHGEF28 controls phosphorylation of PXN.
CALM1 controls phosphorylation of CAMK4; NFATC2 [PMID 1377362, 1715516, 11030334, 12021260, 15121840].
CAMKK1 controls phosphorylation of CAMK4 [PMID 8702940, 9822657, 15143065, 15262966, 15769749, 19506079 and 2 more].
CCKBR controls phosphorylation of PLA2G4A, PLCG1, PTPN11.
CDC42 controls phosphorylation of PAK1 [PMID 8107774, 10559936, 10793146, 11804587, 12213441, 12453877 and 6 more].
CSNK1A1 controls phosphorylation of CTNNB1 [PMID 9065402, 9312064, 9482734, 10023673, 10488109, 11955436 and 48 more].
GSK3B controls phosphorylation of SNAI1 [PMID 15448698, 15647282, 19004823, 19923321, 20305697, 22424773 and 4 more].
JAK2 controls phosphorylation of STAT3 [PMID 7722452, 8626374, 8631962, 8782827, 9038232, 9153303 and 435 more].
MAP2K1 controls phosphorylation of MAPK1 [PMID 1330321, 1381507, 7559390, 7651428, 7898932, 7992057 and 938 more]; MAPK3 [PMID 1330321, 1381507, 1835084, 7535768, 7559390, 7651428 and 1060 more].
MAP2K2 controls phosphorylation of MAPK1 [PMID 1330321, 1381507, 7559390, 7651428, 7898932, 7992057 and 110 more]; MAPK3 [PMID 1330321, 1381507, 1835084, 7535768, 7559390, 7651428 and 1059 more].
MAP2K4 controls phosphorylation of MAPK10 [PMID 8878481, 9162092, 9362518, 10318845, 10748139, 11062067 and 68 more]; MAPK8 [PMID 7600581, 7600582, 7652575, 7839144, 7992057, 8137421 and 301 more]; MAPK9 [PMID 7600581, 7600582, 7992057, 8878481, 9162092, 9305638 and 122 more].
MAP2K5 controls phosphorylation of MAPK7 [PMID 7646528, 11544482, 11739740, 12011113, 12042304, 12628002 and 33 more].
MAP2K6 controls phosphorylation of MAPK14 [PMID 7535770, 7592586, 7693711, 7839144, 7914033, 7997261 and 403 more].
MAP3K11 controls phosphorylation of MAP2K4 [PMID 9003778, 9162092, 10727406, 11053428, 11335711, 11971971 and 21 more]; MAP2K6.
MAPK1 controls phosphorylation of EGR1; ELK1 [PMID 7588619, 7889942, 8007980, 8262053, 8386592, 8477450 and 42 more]; FOS [PMID 7588633, 7816602, 12134156, 12972619, 16055710, 17018293 and 8 more]; PPARG [PMID 9030579, 9099735, 11733495, 15507114, 16574647, 17101779 and 11 more]; RPS6KA1 [PMID 8387505, 9430688, 11335727, 11532940, 11544482, 12832467 and 27 more]; RPS6KA3 [PMID 9430688, 10856237, 12832467, 16626623, 16946300, 17785202 and 4 more]; SP1 [PMID 11904305, 14593115, 14744793, 15302935, 16377629, 16964243 and 27 more].
MAPK10 controls phosphorylation of ATF2 [PMID 10878576, 12110590, 19647037]; JUN [PMID 7600582, 7992057, 9184210, 9305638, 9315636, 9407028 and 28 more].
MAPK14 controls phosphorylation of ATF2 [PMID 7535770, 7737129, 7737130, 7824938, 7839144, 9763608 and 84 more]; HSPB1 [PMID 1332886, 7750577, 8626550, 9628874, 22394512, 23186163 and 5 more].
MAPK3 controls phosphorylation of EGR1, PPARG; ELK1 [PMID 7588619, 7889942, 8007980, 8262053, 8386592, 8477450 and 42 more]; FOS [PMID 7588633, 7816602, 12134156, 12972619, 16055710, 16464862 and 9 more]; RPS6KA1 [PMID 8387505, 9430688, 11335727, 11532940, 11544482, 11583116 and 81 more]; RPS6KA3 [PMID 9430688, 10856237, 12832467, 16626623, 18156174]; SP1 [PMID 11904305, 14593115, 14744793, 15302935, 16377629, 16964243 and 27 more].
MAPK8 controls phosphorylation of ATF2 [PMID 7535770, 7737129, 7737130, 7824938, 9169478, 9317150 and 81 more]; JUN [PMID 1496019, 1922387, 7600582, 7652575, 7737130, 7744008 and 188 more].
MAPK9 controls phosphorylation of ATF2 [PMID 7535770, 7737129, 7737130, 7824938, 7839144, 9317150 and 82 more]; JUN [PMID 1496019, 1922387, 7486667, 7600582, 7737130, 7744008 and 178 more].
NR2C2 controls phosphorylation of MAP3K14.
PAK1 controls phosphorylation of BAD [PMID 10558990, 10611223, 10926925, 10976111, 11020382, 11085518 and 137 more]; GSK3B; SNAI1 [PMID 15833848, 25125660, 28423359].
Each of PIK3CB, PIK3R1 controls phosphorylation of PAK1.
PPP3CA controls phosphorylation of NFATC2.
PRKACA controls phosphorylation of CREB1 [PMID 1545823, 2052361, 2573431, 7551568, 7608156, 7798217 and 138 more]; ITPR1.
Each of PRKACB, PRKACG controls phosphorylation of CREB1 [PMID 2052361, 2573431, 7551568, 7608156, 9687510, 9733829 and 15 more]; ITPR1.
PRKCA controls phosphorylation of ELAVL1 [PMID 17392515, 18285462, 19528229, 20086103, 21310943, 23115237 and 8 more]; PRKCQ, SRC; PRKD2 [PMID 11062248, 12058027, 16928771, 17192257, 17962809, 18669648 and 25 more]; SHC1 [PMID 7929214, 12052829].
PRKCD controls phosphorylation of PRKD1 [PMID 11741879, 11912133, 11948398, 12409308, 14607845, 15024053 and 54 more]; SHC1 [PMID 7929214, 12052829, 16963224].
PRKCE controls phosphorylation of PRKD1 [PMID 11741879, 11912133, 11948398, 12409308, 14607845, 15024053 and 54 more]; PRKD2 [PMID 11062248, 12058027, 16928771, 17192257, 17962809, 18669648 and 25 more]; SHC1 [PMID 7929214, 12052829].
PRKCH controls phosphorylation of PRKD2 [PMID 11062248, 12058027, 16928771, 17192257, 17962809, 18669648 and 25 more].
PRKCQ controls phosphorylation of PRKD1, PTK2B, SRC.
PRKD2 controls phosphorylation of HDAC7 [PMID 15623513, 16980613, 17962809, 20068231, 21406692, 21722762 and 12 more].
PTK2 controls phosphorylation of BCAR1 [PMID 12601080, 15316024, 15817476, 17016520, 17389395, 20007894 and 23 more]; PXN [PMID 7493940, 7510708, 7527052, 7561682, 7963537, 10807867 and 98 more].
PTPN11 controls phosphorylation of NOS1.
RAC1 controls phosphorylation of PAK1 [PMID 8107774, 9764820, 10559936, 10791986, 10793146, 11689432 and 12 more].
RAF1 controls phosphorylation of MAP2K1 [PMID 1330321, 7706312, 7731720, 7731726, 7760835, 7898932 and 163 more]; MAP2K2 [PMID 7706312, 7731720, 7760835, 7898932, 8223433, 8607979 and 39 more].
RHOA controls phosphorylation of ROCK1.
RPS6KA1 controls phosphorylation of CREB1 [PMID 1545823, 2052361, 2573431, 7551568, 7608156, 7798217 and 142 more]; SRF.
RPS6KA3 controls phosphorylation of CREB1 [PMID 1545823, 2052361, 2573431, 7551568, 7608156, 7798217 and 137 more]; SRF [PMID 8413226].
RPS6KB1 controls phosphorylation of RPS6 [PMID 9528986, 10092671, 10373522, 10748124, 10912999, 11513750 and 250 more].
SRC controls phosphorylation of BCAR1 [PMID 10446041, 10753828, 11257116, 11369622, 12590707, 12601080 and 29 more]; IRS1; PLCG1 [PMID 11600407, 14523024, 15879121, 20807769]; PXN [PMID 10753828, 11369622, 11784715, 12590707, 14636584, 15728464 and 26 more]; SHC1 [PMID 7568118, 7651538, 7731718, 8084588, 8702633, 8939605 and 93 more].
EIF4E controls expression of ODC1.
ADCY1 catalyses a step that precedes the step catalysed by PDE1A [PMID 1677768, 2001286, 2114169, 3104109, 6328915, 7589461 and 28 more].
NAD(+) is consumed under control of CD38.
phospholipid is consumed under control of PLA2G4A.
L-arginine is consumed under control of NOS1.
3',5'-cyclic AMP is consumed under control of PDE1A.
NAD(+) is used to produce cyclic ADP-beta-D-ribose.
ADCY1 controls production of 3',5'-cyclic AMP [PMID 7814360, 12834807, 14734786].
CD38 controls production of cyclic ADP-beta-D-ribose [PMID 8253715]; nicotinic acid-adenine dinucleotide phosphate.
GUCY2D controls production of 3',5'-cyclic GMP [PMID 1356371, 7777544, 7983048, 9119368, 9571173, 10037746 and 1 more].
PLCG1 controls production of 1D-myo-inositol 1,4,5-trisphosphate [PMID 1319997, 1708307, 2558572, 3144974, 7486687, 8050374 and 34 more].
Found in complexes with one another: GRB2, IRS1, SOS1 [PMID 8112292, 9489702, 9716598, 11071869, 11377828, 11777939 and 6 more].
Found in complexes with one another: GRB2, PTK2B, SRC.
Found in complexes with one another: GRB2, SHC1, SOS1 [PMID 7556090, 8112292, 9716598, 11377828, 16621671].
Found in complexes with one another: ARHGEF28, PTK2, SRC [PMID 9148935, 11113628].
Found in complexes with one another: CRK, PTK2B, SRC.
Found in complexes with one another: IRS1, PIK3CB, PIK3R1 [PMID 10372961, 10508235, 11114738, 11604231, 11897402, 13678960 and 9 more].
Found in complexes with one another: BCAR1, CRK [PMID 11071869, 11146654, 17038317].
Found in complexes with one another: ARRB2, CCKBR, GAST.
Found in complexes with one another: BAD, BCL2 [PMID 14634621, 14681455].
Found in complexes with one another: BAD, BCL2L1 [PMID 14634621, 14681455].
Found in complexes with one another: BAX, BCL2.
Found in complexes with one another: BAX, BCL2L1.
Found in complexes with one another: CDH1, CTNNB1 [PMID 11113628, 14718571, 16038619, 16184169, 26701804].
Found in complexes with one another: CTNNB1, TCF4 [PMID 15782138, 16007074, 26619963].
Found in complexes with one another: ATF2, JUN [PMID 14681455, 20102225, 23661758, 28186491, 31799611].
Found in complexes with one another: FOS, JUN [PMID 7816143, 8628277, 9334186, 9443941, 9510247, 9732876 and 8 more].
Found in complexes with one another: CALM1, PPP3CA.
Found in complexes with one another: EIF4E, EIF4EBP1 [PMID 17097148].
Found in complexes with one another: RAF1, YWHAB [PMID 17097148].

Genes (122): ADCY1, AKT1, AKT1S1, AP2M1, ARAF, ARHGAP4, ARHGEF28, ARRB2, ATF2, BAD, BAX, BCAR1, BCL2, BCL2L1, CALM1, CAMK4, CAMKK1, CASP3, CCK, CCKBR, CD38, CDC42, CDH1, CNKSR1, CPE, CREB1, CREM, CRK, CSNK1A1, CSNK1D, CSNK1E, CTNNB1, DNM1, EGR1, EIF4E, EIF4EBP1, ELAVL1, ELK1, ELK4, FOS, FOXO1, FOXO3, GAST, GRB2, GSK3B, GUCY2D, HDAC7, HSPB1, IRS1, ITPR1, JAK2, JUN, MAP2K1, MAP2K2, MAP2K4, MAP2K5, MAP2K6, MAP3K11, MAP3K14, MAPK1, MAPK10, MAPK14, MAPK3, MAPK7, MAPK8, MAPK9, MEF2D, NFATC2, NFKBIA, NOS1, NR2C2, ODC1, PAK1, PDE1A, PDPK1, PIK3CB, PIK3R1, PLA2G4A, PLCG1, PPARG, PPP3CA, PRKACA, PRKACB, PRKACG, PRKCA, PRKCD, PRKCE, PRKCH, PRKCQ, PRKD1, PRKD2, PRKG1, PTK2, PTK2B, PTPN11, PXN, RAC1, RAF1, RGS2, RHOA, ROCK1, RPS6, RPS6KA1, RPS6KA3, RPS6KB1, RYR1, RYR2, RYR3, SHC1, SNAI1, SOS1, SP1, SP3, SRC, SRF, STAT3, TCF4, TPCN1, TPCN2, TPST1, TRAF6, YWHAB
Small molecules (10): 1D-myo-inositol 1,4,5-trisphosphate; 3',5'-cyclic AMP; 3',5'-cyclic GMP; L-arginine; NAD(+); calcium(2+); cyclic ADP-beta-D-ribose; cytochrome c; nicotinic acid-adenine dinucleotide phosphate; phospholipid